Reaction: (R)-3-Hydroxydodecanoyl-[acp] <-> H2O + trans-Dodec-2-enoyl-[acp] (SABIO-RK)
Pathways: Fatty acid biosynthesis; Fatty acid metabolism; Metabolic pathways
KEGG Reaction: R04965

Spinacia oleracea: 3-hydroxyoctanoyl-[acyl-carrier-protein] dehydratase (EC 4.2.1.59). Source: Purification and characterizations of beta-Ketoacyl-[acyl-carrier-protein] reductase, beta-hydroxyacyl-[acyl-carrier-protein] dehydrase, and enoyl-[acyl-carrier-protein] reductase from Spinacia oleracea leaves (PMID 6756317).
  H2O + trans-Dodec-2-enoyl-[acp] => (R)-3-Hydroxydodecanoyl-[acp]; tissue leaf; 25 °C; concentration(trans-Dodec-2-enoyl-[acp]) 0 to 1.5e-05 M, concentration(unknown compound) 0.000105 mg/ml, Km(trans-Dodec-2-enoyl-[acp]) 3.1e-06 M, Vmax 0.000365 mol s^-1 g^-1